A drug

Properties:
Formula: C8H9ClO
Exact mass: 156.0342
Mol weight: 156.61

Efficacy:
Antibacterial, Antiseptic

This drug is Chloroxylenol (USP/INN).
KEGG drug D03473

Classification:
Anatomical Therapeutic Chemical (ATC) classification > D DERMATOLOGICALS > D08 ANTISEPTICS AND DISINFECTANTS > D08A ANTISEPTICS AND DISINFECTANTS > D08AE Phenol and derivatives > D08AE05 Chloroxylenol

Comment:
Phenol derivative
Same as: C14715
ATC code: D08AE05

Cross-references:
CAS: 88-04-0
PubChem: 17397610
ChEBI: 34393
LigandBox: D03473
J-GLOBAL: J4.285D
